hypothetical protein (PA0469)

Organism: Pseudomonas aeruginosa PAO1
Location: Cytoplasmic
Specific function: catalytic activity

Gene Ontology
Function: catalytic activity